MNXR115414: endo-alpha-N-acetylgalactosaminidase

Reaction: a [protein]-(L-serine/L-threonine) (MNXM147004) + beta-D-galactosyl-(1->3)-N-acetyl-D-galactosamine (MNXM5638) = core 1 (MNXM730672) + H2O (WATER)
Mass and charge balanced.
Compounds:
- a [protein]-(L-serine/L-threonine) (MNXM147004; metacycM:Protein-L-serine-or-L-threonine), C3H4NO2*3, charge 0, SMILES [*]N[C@H](C([*])=O)C([*])O
- beta-D-galactosyl-(1->3)-N-acetyl-D-galactosamine (MNXM5638; chebi:546807), C14H25NO11, charge 0, SMILES CC(=O)N[C@H]1C(O)O[C@H](CO)[C@H](O)[C@@H]1O[C@@H]1O[C@H](CO)[C@H](O)[C@H](O)[C@H]1O
- core 1 (MNXM730672; metacycM:Core1), C17H27N2O12*3, charge 0, SMILES [*]N[C@H](C([*])=O)C([*])O[C@H]1O[C@H](CO)[C@H](O)[C@H](O[C@@H]2O[C@H](CO)[C@H](O)[C@H](O)[C@H]2O)[C@H]1NC(C)=O
- H2O (WATER; mnx:WATER), H2O, charge 0, SMILES [H]O[H]
EC numbers: 3.2.1.97 (endo-alpha-N-acetylgalactosaminidase)

The same reaction in each source database:
- MetaCyc 3.2.1.97-RXN: core 1 + H2O => beta-D-galactosyl-(1->3)-N-acetyl-D-galactosamine + a [protein]-(L-serine/L-threonine)
